ADCY10 (Homo sapiens): relations recorded in Recon X
Pathway Commons derived these pairs by rule from the database's reactions. Any PMIDs belong to those reactions, and may not test the pair.

ADCY10 catalyses a step that follows the step catalysed by NME1 [PMID 1427768, 7860067, 7959689, 8076676, 10481931, 11299302 and 7 more]; NME1-NME2 [PMID 1427768, 7860067, 7959689, 8076676, 10481931, 11299302 and 7 more]; NME2 [PMID 1427768, 7860067, 7959689, 8076676, 10481931, 11299302 and 7 more]; NME3 [PMID 1427768, 7860067, 7959689, 8076676, 10481931, 11299302 and 7 more]; NME4 [PMID 1427768, 7860067, 7959689, 8076676, 10481931, 11299302 and 7 more]; NME5 [PMID 1427768, 7860067, 7959689, 8076676, 10481931, 11299302 and 7 more]; NME6 [PMID 1427768, 7860067, 7959689, 8076676, 10481931, 11299302 and 7 more]; NME7 [PMID 1427768, 7860067, 7959689, 8076676, 10481931, 11299302 and 7 more]; NUDT2 [PMID 1427768, 7767787, 7860067, 7959689, 8076676, 9479504 and 9 more]; PKLR [PMID 1427768, 1677768, 1896471, 2001286, 2040271, 2114169 and 40 more]; PKM [PMID 1427768, 1677768, 1854723, 1896471, 2001286, 2040271 and 41 more]; SGPL1 [PMID 1459, 1427768, 7860067, 7959689, 8076676, 8132483 and 11 more]; SLC25A19 [PMID 1427768, 7860067, 7959689, 8076676, 10481931, 11226231 and 8 more]; SLC25A4 [PMID 1427768, 1677768, 2001286, 2114169, 2648994, 3104109 and 39 more]; TMEM54 [PMID 1427768, 7860067, 7959689, 8076676, 10481931, 11299302 and 7 more].
ADCY10 catalyses a step that precedes the step catalysed by ABCC4 [PMID 1427768, 7860067, 7959689, 8076676, 10481931, 11299302 and 12 more]; PDE10A [PMID 1427768, 1677768, 2001286, 2114169, 3104109, 6328915 and 60 more]; PDE11A [PMID 1427768, 1677768, 2001286, 2114169, 3104109, 6328915 and 60 more]; PDE1B [PMID 1427768, 1677768, 2001286, 2114169, 3104109, 6328915 and 60 more]; PDE1C [PMID 1427768, 1677768, 2001286, 2114169, 3104109, 6328915 and 60 more]; PDE3A [PMID 1427768, 1677768, 2001286, 2114169, 3104109, 6328915 and 60 more]; PDE4A [PMID 1427768, 1677768, 2001286, 2114169, 3104109, 6328915 and 60 more]; PDE4B [PMID 1427768, 1677768, 2001286, 2114169, 3104109, 6328915 and 60 more]; PDE4D [PMID 1427768, 1677768, 2001286, 2114169, 3104109, 6328915 and 60 more]; PDE7B [PMID 1427768, 1677768, 2001286, 2114169, 3104109, 6328915 and 60 more]; PDE8B [PMID 1427768, 1677768, 2001286, 2114169, 3104109, 6328915 and 60 more].
ADCY10 controls consumption of ATP(4-) [PMID 1427768, 1677768, 2001286, 2114169, 3104109, 6328915 and 32 more].
ADCY10 controls production of 3',5'-cyclic AMP(1-) [PMID 1427768, 1677768, 2001286, 2114169, 3104109, 6328915 and 32 more].